Participants:
- 1,2-di-(9Z-octadecenoyl)-sn-glycero-3-phospho-(1'-sn-glycerol) [1,2-dioleoyl-sn-glycero-3-phospho-(1'-sn-glycerol)(1−)] (inside): CHEBI:75163; formula C42H78O10P, charge -1; SMILES CCCCCCCC/C=C\CCCCCCCC(=O)OC[C@H](COP(=O)([O-])OC[C@@H](O)CO)OC(=O)CCCCCCC/C=C\CCCCCCCC
- 1,2-di-(9Z-octadecenoyl)-sn-glycero-3-phospho-(1'-sn-glycerol) [1,2-dioleoyl-sn-glycero-3-phospho-(1'-sn-glycerol)(1−)] (outside): CHEBI:75163; formula C42H78O10P, charge -1; SMILES CCCCCCCC/C=C\CCCCCCCC(=O)OC[C@H](COP(=O)([O-])OC[C@@H](O)CO)OC(=O)CCCCCCC/C=C\CCCCCCCC
Reaction SMILES (left to right): CCCCCCCC/C=C\CCCCCCCC(=O)OC[C@H](COP(=O)([O-])OC[C@@H](O)CO)OC(=O)CCCCCCC/C=C\CCCCCCCC>>CCCCCCCC/C=C\CCCCCCCC(=O)OC[C@H](COP(=O)([O-])OC[C@@H](O)CO)OC(=O)CCCCCCC/C=C\CCCCCCCC
Status: approved, transport across a membrane, chemically balanced.

Literature: PMID:32005660

These participants make up RHEA:85443: 1,2-di-(9Z-octadecenoyl)-sn-glycero-3-phospho-(1'-sn-glycerol)(in) = 1,2-di-(9Z-octadecenoyl)-sn-glycero-3-phospho-(1'-sn-glycerol)(out)
Specific form of: a 1,2-diacyl-sn-glycero-3-phospho-(1'-sn-glycerol)(in) = a 1,2-diacyl-sn-glycero-3-phospho-(1'-sn-glycerol)(out) (RHEA:39743)
